Reaction: 6'''-deamino-6'''-hydroxyneomycin-C:oxygen 6'''-oxidoreductase
KEGG reaction R08902

Equation:
6'''-Deamino-6'''-hydroxyneomycin C + Oxygen <=> 6'''-Deamino-6'''-oxoneomycin C + Hydrogen peroxide

Compounds:
Oxygen (C00007, O2)
Hydrogen peroxide (C00027, H2O2)
6'''-Deamino-6'''-hydroxyneomycin C (C17588, C23H45N5O14)
6'''-Deamino-6'''-oxoneomycin C (C17589, C23H43N5O14)

Substrate-product pairs:
6'''-Deamino-6'''-hydroxyneomycin C / 6'''-Deamino-6'''-oxoneomycin C (RC00450)
Oxygen / Hydrogen peroxide (RC02755)

Pathways:
Neomycin, kanamycin and gentamicin biosynthesis (map00524)
Biosynthesis of secondary metabolites (map01110)

Enzymes:
6'''-hydroxyneomycin C oxidase (EC 1.1.3.44)

Orthologs:
paromamine 6'-oxidase / 6'''-hydroxyneomycin C oxidase (neoG, neoQ, K20565)

Cross-references:
RHEA: 34050
